Curated chemical-gene interactions, Comparative Toxicogenomics Database
Organism: Rattus norvegicus

Interactions in context:
- GSTM3 protein affects the metabolism of the compound (PMID 3169012)

Compound: 1,2-dichloro-4-nitrobenzene (MeSH C028328)
